preQ0 metabolism (PW001893)

Organism: Escherichia coli K-12 MG1655
Source: ECMDB

Proteins:
6-carboxy-5,6,7,8-tetrahydropterin synthase (queD, b2765, P65870); 7-cyano-7-deazaguanine synthase (queC, b0444, P77756); GTP cyclohydrolase 1 (folE, b2153, P0A6T5); NADPH-dependent 7-cyano-7-deazaguanine reductase (queF, b2794, Q46920); Queuine tRNA-ribosyltransferase (tgt, b0406, P0A847); S-adenosylmethionine:tRNA ribosyltransferase-isomerase (queA, b0405, P0A7F9)

Metabolites:
6-Carboxy-5,6,7,8-tetrahydropterin; 7,8-dihydroneopterin 3'-triphosphate; 7-Aminomethyl-7-carbaguanine; 7-Aminomethyl-7-deazaguanosine; 7-Cyano-7-carbaguanine; 7-Deaza-7-carboxyguanine; ADP; Acetaldehyde; Adenine; Adenosine triphosphate; Ammonium; Formic acid; Guanine; Guanosine triphosphate; Hydrogen ion; L-Methionine; NADP; NADPH; Phosphate; Queuine; Triphosphate; Water; Zinc; epoxyqueuosine

Reactions of these enzymes among the pathway's metabolites:
1. 7-Deaza-7-carboxyguanine + Adenosine triphosphate + Ammonium => Water + Phosphate + Adenosine diphosphate + Hydrogen Ion + 7-Cyano-7-carbaguanine; enzyme: 7-cyano-7-deazaguanine synthase (queC)
2. 7-Cyano-7-carbaguanine + 3 Hydrogen Ion + 2 NADPH => 2 NADP + 7-Aminomethyl-7-carbaguanine; enzyme: NADPH-dependent 7-cyano-7-deazaguanine reductase (queF)
3. 7-Cyano-7-carbaguanine + 3 Hydrogen ion + 2 NADPH => Queuine + 2 NADP; enzyme: NADPH-dependent 7-cyano-7-deazaguanine reductase (queF)
4. Guanosine triphosphate + Water => Formic acid + Hydrogen Ion + 7,8-dihydroneopterin 3'-triphosphate; enzyme: GTP cyclohydrolase 1 (folE)
5. 7,8-dihydroneopterin 3'-triphosphate + Water => Acetaldehyde + Triphosphate + 2 Hydrogen Ion + 6-Carboxy-5,6,7,8-tetrahydropterin; enzyme: 6-carboxy-5,6,7,8-tetrahydropterin synthase (queD)